alpha-ketoisovalerate
Rattus norvegicus, Comparative Toxicogenomics Database, MeSH C001505

Effects on cell and tissue processes:
- [Carticaine affects carboxylic acid transport] which results in increased secretion of alpha-ketoisovalerate, in Schwann Cells, Cell Line, Transformed (PMID 39580065)
